Pyrimidine Biosynthesis in an unnamed organism
Subsystem of Jerby2010_Liver_Metabolism (BioModels MODEL1009150002), a genome-scale metabolic model of an unnamed organism. It holds 8 reactions and 7 genes.

1. orotate phosphoribosyltransferase (ORPT), EC 2.4.2.10
   Orotidine 5'-phosphate + Diphosphate <-> Orotate + 5-Phospho-alpha-D-ribose 1-diphosphate  (cytoplasm)
   Genes: 7372.1

2. dihydroorotase (DHORTS), EC 3.5.2.3
   (S)-Dihydroorotate + H2O <-> N-Carbamoyl-L-aspartate + H+  (cytoplasm)
   Genes: 790.1

3. aspartate carbamoyltransferase (reversible) (ASPCTr)
   L-Aspartate + Carbamoyl phosphate <-> N-Carbamoyl-L-aspartate + H+ + Phosphate  (cytoplasm)
   Genes: 790.1

4. orotidine-5'-phosphate decarboxylase (OMPDC), EC 4.1.1.23
   H+ + Orotidine 5'-phosphate -> CO2 + UMP  (cytoplasm)
   Genes: 7372.1

5. carbamoyl-phosphate synthase (glutamine-hydrolysing) (CBPS), EC 6.3.5.5
   2 ATP + L-Glutamine + H2O + Bicarbonate -> 2 ADP + Carbamoyl phosphate + L-Glutamate + 2 H+ + Phosphate  (cytoplasm)
   Genes: 790.1

6. CTP synthase (glutamine) (CTPS2), EC 6.3.4.2
   ATP + L-Glutamine + H2O + UTP -> ADP + CTP + L-Glutamate + 2 H+ + Phosphate  (cytoplasm)
   Genes: (56474.1) or (56474.2)

7. dihydoorotic acid dehydrogenase (quinone10) (DHORD9)
   (S)-Dihydroorotate [cytoplasm] + Ubiquinone-10 [mitochondrion] -> Orotate [cytoplasm] + Ubiquinol-10 [mitochondrion]
   Genes: 1723.1

8. uridine kinase (ATP:Uridine) (URIK1), EC 2.7.1.213, 2.7.1.48
   ATP + Uridine -> ADP + H+ + UMP  (cytoplasm)
   Genes: (7371.1) or (83549.1)